# Methylthioalkylmalate synthase 1, chloroplastic (MAM1, UniProt Q9FG67)

Organism: Arabidopsis thaliana
Cofactors: Manganese
EC: 2.3.3.17

## Reactions catalysed
2-Oxo-4-methylthiobutanoic acid + Acetyl-CoA + Water => 2-[(2'-methylsulfanyl)ethyl]malate + Coenzyme A + Hydrogen Ion

## Function
Determines the side chain length of aliphatic glucosinolate structures. Catalyzes exclusively the condensation reactions of both the first and second methionine carbon chain elongation.